MNXR162575: R Hydroxyacyl CoANADP oxidoreductase

Reaction: 3 Oxophenyldecanoyl CoA (MNXM1091904) + NADPH (MNXM738702) = 3 Hydroxyphenyldecanoyl CoA (MNXM1092454) + NADP(+) (MNXM5)
Not balanced or not checked.
Compounds:
- 3 Oxophenyldecanoyl CoA (MNXM1091904; biggM:3opdecacoa)
- NADPH (MNXM738702; chebi:57783), C21H26N7O17P3, charge -4, SMILES NC(=O)C1=CN([C@@H]2O[C@H](COP(=O)([O-])OP(=O)([O-])OC[C@H]3O[C@@H](N4C=NC5=C4N=CN=C5N)[C@H](OP(=O)([O-])[O-])[C@@H]3O)[C@@H](O)[C@H]2O)C=CC1
- 3 Hydroxyphenyldecanoyl CoA (MNXM1092454; biggM:R_3hpdecacoa)
- NADP(+) (MNXM5; chebi:58349), C21H25N7O17P3, charge -3, SMILES NC(=O)C1=CC=C[N+]([C@@H]2O[C@H](COP(=O)([O-])OP(=O)([O-])OC[C@H]3O[C@@H](N4C=NC5=C4N=CN=C5N)[C@H](OP(=O)([O-])[O-])[C@@H]3O)[C@@H](O)[C@H]2O)=C1

The same reaction in each source database:
- BiGG RHACOARP100 (R Hydroxyacyl CoANADP oxidoreductase): Nicotinamide adenine dinucleotide phosphate + 3 Hydroxyphenyldecanoyl CoA = H+ + Nicotinamide adenine dinucleotide phosphate - reduced + 3 Oxophenyldecanoyl CoA
